One subsystem of Ankrah2021 - Genome scale metabolic model of Drosophila gut microbe Lactobacillus plantarum (BioModels MODEL2002040006), a genome-scale metabolic model of Lactiplantibacillus plantarum: 6 reactions and 8 genes.

1. N-acetylglucosamine-6-phosphate deacetylase, EC 3.5.1.25
   N-Acetyl-D-glucosamine 6-phosphate + H2O <=> Acetate + D-Glucosamine 6-phosphate  (cytoplasm)
   Genes: LpDm1_0933

2. N-acetyl-D-mannosamine kinase, EC 2.7.1.60
   N-Acetyl-D-mannosamine + ATP => N-Acetyl-D-mannosamine 6-phosphate + ADP + H+  (cytoplasm)
   Genes: LpDm1_0713 or LpDm1_2074 or LpDm1_2948

3. Glucose 1 phosphate thymidylyltransferase, EC 2.7.7.24
   dTTP + D-Glucose 1-phosphate + H+ => dTDPglucose + Diphosphate  (cytoplasm)
   Genes: LpDm1_1774

4. DTDPglucose 4,6-dehydratase, EC 4.2.1.46
   dTDPglucose => dTDP-4-dehydro-6-deoxy-D-glucose + H2O  (cytoplasm)
   Genes: LpDm1_1776

5. DTDP-4-dehydrorhamnose 3,5-epimerase, EC 5.1.3.13
   dTDP-4-dehydro-6-deoxy-D-glucose <=> dTDP-4-dehydro-6-deoxy-L-mannose  (cytoplasm)
   Genes: LpDm1_1775

6. UDP-N-acetylglucosamine 2-epimerase, EC 5.1.3.14
   UDP-N-acetyl-D-glucosamine <=> UDP-N-acetyl-D-mannosamine  (cytoplasm)
   Genes: LpDm1_1761

Genes: LpDm1_0933, LpDm1_1776, LpDm1_1775, LpDm1_0713, LpDm1_2074, LpDm1_2948, LpDm1_1774, LpDm1_1761

Subsystem: Aminosugar and nucleotide sugar metabolism